MNXR122239: acyl-lipid (n+3)-(Z)-desaturase (ferredoxin)

Reaction: 2 a reduced ferredoxin [iron-sulfur] cluster (MNXM169) + 2 H(+) (MNXM1) + O2 (MNXM735438) + 18:1-16:1-MGDG (MNXM7971) = 2 an oxidized ferredoxin [iron-sulfur] cluster (MNXM178) + 1-18:1-2-16:2-monogalactosyldiacylglycerol (MNXM7972) + 2 H2O (WATER)
Mass and charge balanced.
Compounds:
- a reduced ferredoxin [iron-sulfur] cluster (MNXM169; metacycM:Reduced-ferredoxins), Fe2S2*8, charge 1, SMILES [*][*][Fe+2]1([*][*])[S-2][Fe+3]([*][*])([*][*])[S-2]1
- H(+) (MNXM1; mnx:PROTON), H, charge 1, SMILES [H+]
- O2 (MNXM735438; chebi:15379), O2, charge 0, SMILES O=O
- 18:1-16:1-MGDG (MNXM7971; chebi:191330), C43H78O10, charge 0, SMILES CCCCCCCC/C=C\CCCCCCCC(=O)OC[C@H](CO[C@@H]1O[C@H](CO)[C@H](O)[C@H](O)[C@H]1O)OC(=O)CCCCC/C=C\CCCCCCCC
- an oxidized ferredoxin [iron-sulfur] cluster (MNXM178; metacycM:Oxidized-ferredoxins), Fe2S2*8, charge 2, SMILES [*][*][Fe+3]1([*][*])[S-2][Fe+3]([*][*])([*][*])[S-2]1
- 1-18:1-2-16:2-monogalactosyldiacylglycerol (MNXM7972; metacycM:CPD-8077), C43H76O10, charge 0, SMILES CCCCC/C=C\C/C=C\CCCCCC(=O)O[C@H](COC(=O)CCCCCCC/C=C\CCCCCCCC)CO[C@@H]1O[C@H](CO)[C@H](O)[C@H](O)[C@H]1O
- H2O (WATER; mnx:WATER), H2O, charge 0, SMILES [H]O[H]
EC numbers: 1.14.19.23 (acyl-lipid (n+3)-(Z)-desaturase (ferredoxin))

The same reaction in each source database:
- MetaCyc RXN-8302: 1-18:1-2-16:1-monogalactosyldiacylglycerol + dioxygen + 2 a reduced ferredoxin [iron-sulfur] cluster + 2 H+ => 1-18:1-2-16:2-monogalactosyldiacylglycerol + 2 H2O + 2 an oxidized ferredoxin [iron-sulfur] cluster
